RHEA:44400: 3-demethylubiquinol 3-O-methyltransferase

Enzyme classification: EC 2.1.1.64, 3-demethylubiquinol 3-O-methyltransferase
Equation: 3-demethylubiquinol-6 + S-adenosyl-L-methionine = ubiquinol-6 + S-adenosyl-L-homocysteine + H(+)
Participants:
- 3-demethylubiquinol-6: CHEBI:64253; formula C38H58O4, charge 0; SMILES COc1c(O)c(O)c(C)c(C/C=C(\C)CC/C=C(\C)CC/C=C(\C)CC/C=C(\C)CC/C=C(\C)CCC=C(C)C)c1O
- S-adenosyl-L-methionine [S-adenosyl-L-methionine zwitterion]: CHEBI:59789; formula C15H23N6O5S, charge 1; SMILES C[S+](CC[C@H]([NH3+])C(=O)[O-])C[C@H]1O[C@@H](n2cnc3c(N)ncnc32)[C@H](O)[C@@H]1O
- ubiquinol-6: CHEBI:52970; formula C39H60O4, charge 0; SMILES COc1c(O)c(C)c(C/C=C(\C)CC/C=C(\C)CC/C=C(\C)CC/C=C(\C)CC/C=C(\C)CCC=C(C)C)c(O)c1OC
- S-adenosyl-L-homocysteine [S-adenosyl-L-homocysteine zwitterion]: CHEBI:57856; formula C14H20N6O5S, charge 0; SMILES Nc1ncnc2c1ncn2[C@@H]1O[C@H](CSCC[C@H]([NH3+])C(=O)[O-])[C@@H](O)[C@H]1O
- H(+) [hydron]: CHEBI:15378; formula H, charge 1; SMILES [H+]
Reaction SMILES (left to right): COC1=C(O)C(C/C=C(\C)CC/C=C(\C)CC/C=C(\C)CC/C=C(\C)CC/C=C(\C)CCC=C(C)C)=C(C)C(O)=C1O.C[S+](CC[C@H]([NH3+])C(=O)[O-])C[C@H]1O[C@@H](N2C=NC3=C2N=CN=C3N)[C@H](O)[C@@H]1O>>COC1=C(O)C(C)=C(C/C=C(\C)CC/C=C(\C)CC/C=C(\C)CC/C=C(\C)CC/C=C(\C)CCC=C(C)C)C(O)=C1OC.NC1=NC=NC2=C1N=CN2[C@@H]1O[C@H](CSCC[C@H]([NH3+])C(=O)[O-])[C@@H](O)[C@H]1O.[H+]
Status: approved, chemically balanced.
Gene Ontology function: GO:0061542 3-demethylubiquinol 3-O-methyltransferase activity
Cross-references: MetaCyc RXN3O-102; KEGG R02175
Specific form of: a 3-demethylubiquinol + S-adenosyl-L-methionine = a ubiquinol + S-adenosyl-L-homocysteine + H(+) (RHEA:44380)

Enzymes curated in Swiss-Prot (1 proteins, 1 organisms):
- Saccharomyces cerevisiae (strain ATCC 204508 / S288c) (Baker's yeast): COQ3, Ubiquinone biosynthesis O-methyltransferase, mitochondrial (P27680; experimental; PMID:10419476)

Literature: PMID:24470391, PMID:10419476
